Drug: Duvelisib (USAN/INN)
KEGG drug D10555

[Properties]
* Formula: C22H17ClN6O
* Exact mass: 416.1152
* Mol weight: 416.86

[Efficacy]
* Antineoplastic, Phosphatidylinositol 3-kinase inhibitor

[Targets]
* PIK3CD
* PIK3CG

[Pathways of the targets]
* PI3K-Akt signaling pathway (hsa04151)
* Pathways in cancer (hsa05200)

[Class]
* Antineoplastic
* DG03139  PI3K inhibitor

[Classification]
* Anatomical Therapeutic Chemical (ATC) classification > L ANTINEOPLASTIC AND IMMUNOMODULATING AGENTS > L01 ANTINEOPLASTIC AGENTS > L01E PROTEIN KINASE INHIBITORS > L01EM Phosphatidylinositol-3-kinase (Pi3K) inhibitors > L01EM04 Duvelisib
* USP drug classification > Antineoplastics > Molecular Target Inhibitors > Phosphatidylinositol-3-Kinase (PI3K) Inhibitors > Duvelisib
* Drug groups > Antineoplastic > DG03139  PI3K inhibitor > DG03073  Duvelisib
* Target-based classification of drugs > Enzymes > Transferases (EC2) > Phosphotransferase > PIK3CD
* Target-based classification of drugs > Enzymes > Transferases (EC2) > Phosphotransferase > PIK3CG

[Comment]
* ATC code: L01EM04
* Chemical structure group: DG03073
* Product (DG03073): D11658<US>

[Cross-references]
* CAS: 1201438-56-3
* PubChem: 254741517
